# natural cytotoxicity triggering receptor 3 ligand 1
KEGG ortholog K16349
Symbol: NCR3LG1, B7H6

Functional classification
  KEGG Orthology (KO) > Not Included in Pathway or Brite > Unclassified: signaling and cellular processes > Signaling proteins

Genes in model organisms
  Homo sapiens (human): NCR3LG1
  Rattus norvegicus (rat): Ncr3lg1

References
  Brandt CS et al. The B7 family member B7-H6 is a tumor cell ligand for the activating natural killer cell receptor NKp30 in humans. J Exp Med 206:1495-503 (2009) PMID:19528259
